# UTP3
Organism: Homo sapiens
Identifier: Q9NQZ2
Protein name: Something about silencing protein 10

Regulation collected from pathway and interaction resources:
1. ATM (Serine-protein kinase ATM) acts on UTP3 [SPIKE; PMID 17525332]
2. MPHOSPH10 (U3 small nucleolar ribonucleoprotein protein MPP10) activates UTP3 [SIGNOR; PMID 28813493]
3. Signalling regulators without a cited paper, each acts on UTP3: AURKB [HPRD, PhosphoSite, iPTMnet]
4. E2F4 (Transcription factor E2F4) regulates transcription of UTP3 [HTRIdb; PMID 17531812]
5. LEF1 (Lymphoid enhancer-binding factor 1) induces transcription of UTP3 [ExTRI, NTNU.Curated; PMID 21544627]
6. Phosphorylation at Ser462 by AURKB [HPRD, PhosphoSite]
7. Binding partners, no direction known: HAP1 [HPRD, SPIKE; PMID 16169070]; PTN [HPRD, SPIKE; PMID 16169070]; ZHX1 [HPRD, SPIKE; PMID 16169070]

Intercellular roles and location: intracellular